Pathway figure: Summary of GRTH impact in apoptotic pathways in germ cells
Paper: Gonadotropin-regulated Testicular Helicase (DDX25), an Essential  Regulator of Spermatogenesis, Prevents Testicular Germ Cell  Apoptosis. Ravi K. Gutti, et al. J Biol Chem. 2008 Jun 20;283(25):17055-17064. PMC2427358, F8
Possible Homo sapiens genes, matched automatically to the figure's text: TRAF2, TRADD, FADD, BID, BAD

Caption: Summary of GRTH impact in apoptotic pathways in germ cells. GRTH regulates subsets of pro-apoptotic and anti-apoptotic factors involved in mitochondria, death receptor, and NF-κB signaling pathways in germ cells apoptosis. Left, GRTH acts as a negative regulator to prevent antiapoptotic factor expression (×) during spermatogenesis. Absence of GRTH caused increased expression of anti-apoptotic factors (solid oval) and suppression of pro-apoptotic factors (stippled oval) in the mitochondria controlled apoptotic pathway with subsequent cytochrome c release, and downstream caspase 3/9 activation (middle). Regarding the TNFα/TNF-R1 signaling pathway, the lack of GRTH increased the TNF-R1-associated adaptor protein TRADD expression could cause the downstream caspase 8 activation (solid oval). Other cytoplasmic adaptor proteins are not apparently involved in the GRTH regulatory action (open oval). Right, NF-κB pathway. GRTH could have impact in NF-κB action at both cytoplasmic and nuclear levels. In the cytoplasm, lack of GRTH (–) caused the decrease in IKKα/β kinase complex expression and IκB phosphorylation; consequently its proteasomal-dependent degradation is curtailed. This favors nonphosphorylate IκBα/β association with NF-κB, which reduces its import to the nucleus and presumably the transcriptional activation of anti-apoptotic genes. Lack of GRTH could also alter the acetylation status of NF-κB in the nucleus by increases in HDAC and decreases in acetylase p300 expression, resulting in the decrease in anti-apoptotic gene transcription and apoptosis. Presence of GRTH (+) promotes cell survival. P, phosphorylation.
